# Long intergenic non-protein coding RNAs
Organism: Homo sapiens
Source: HGNC, mainclass

Members (86):
LINC00052, LINC00114, LINC00158, LINC00173, LINC00208, LINC00242, LINC00269, LINC00299, LINC00301, LINC00303, LINC00304, LINC00305, LINC00308, LINC00310, LINC00311, LINC00312, LINC00313, LINC00315, LINC00322, LINC00336, LINC00469, LINC00470, LINC00471, LINC00472, LINC00473, LINC00474, LINC00477, LINC00479, LINC00482, LINC00518, LINC00523, LINC00526, LINC00528, LINC00574, LINC00575, LINC00587, LINC00588, LINC00596, LINC00597, LINC00612, LINC00615, LINC00696, LINC00862, LINC00869, LINC01356, LINC01387, LINC01465, LINC01545, LINC01546, LINC01547
LINC01548, LINC01549, LINC01551, LINC01553, LINC01554, LINC01555, LINC01556, LINC01559, LINC01560, LINC01561, LINC01565, LINC01587, LINC01590, LINC01599, LINC01600, LINC01619, LINC02693, LINC02694, LINC02872, LINC02875, LINC02877, LINC02881, LINC02898, LINC02901, LINC02902, LINC02906, LINC02908, LINC02912, LINC02913, LINC02914, LINC02915, LINC03040, LINC03041, LINC03042, LINC03043, LINC03122